RECON1: Transport, Nuclear
Organism: Homo sapiens
62 reactions.

- 3',5'-Cyclic GMP [cytosol] ⇌ 3',5'-Cyclic GMP [nucleus]. 35cGMP nuclear transport, no gene assigned. MetaNetX MNXR94849.
- DATP [cytosol] ⇌ DATP [nucleus]. DATP diffusion in nucleus, no gene assigned. MetaNetX MNXR97176.
- Acetyl-CoA [cytosol] ⇌ Acetyl-CoA [nucleus]. Acetyl CoA transport  nuclear, no gene assigned. MetaNetX MNXR95223.
- Acetylcholine [nucleus] ⇌ Acetylcholine [cytosol]. Acetylcholin transport, nuclear trhough pores, no gene assigned. MetaNetX MNXR95267.
- N-Acetylneuraminate [cytosol] → N-Acetylneuraminate [nucleus]. N-acetylneuraminate nuclear import, no gene assigned. Rhea 28994, 28993; MetaNetX MNXR95292.
- S-Adenosyl-L-homocysteine [cytosol] ⇌ S-Adenosyl-L-homocysteine [nucleus]. S-Adenosylhomocysteine transport, nucleus, no gene assigned. MetaNetX MNXR95626.
- S-Adenosyl-L-methionine [cytosol] ⇌ S-Adenosyl-L-methionine [nucleus]. S-Adenosyl-L-methionine transport, nucleus, no gene assigned. MetaNetX MNXR95809.
- ATP [cytosol] ⇌ ATP [nucleus]. ATP diffusion in nucleus, no gene assigned. MetaNetX MNXR96140.
- Choline [cytosol] ⇌ Choline [nucleus]. Choline transport, nuclear through pores, no gene assigned. Rhea 32753, 32754; MetaNetX MNXR96693.
- CTP [cytosol] ⇌ CTP [nucleus]. CTP diffusion in nucleus, no gene assigned. MetaNetX MNXR96946.
- Cytidine [cytosol] ⇌ Cytidine [nucleus]. Cytidine  transport in nucleus, no gene assigned. MetaNetX MNXR97043.
- DITP(4-) [cytosol] ⇌ DITP(4-) [nucleus]. DITP nuclear transport, no gene assigned. MetaNetX MNXR97482.
- Deamino-NAD+ [cytosol] ⇌ Deamino-NAD+ [nucleus]. DNAD transport, nuclear trhough pore, no gene assigned. MetaNetX MNXR97625.
- Biocyt c [cytosol] ⇌ Biocyt c [nucleus]. Biocytin transport, nuclear, no gene assigned. MetaNetX MNXR96263.
- Biotin [cytosol] ⇌ Biotin [nucleus]. Biotin transport, nuclear, no gene assigned. Rhea 28459, 28461; MetaNetX MNXR96333.
- CMP-N-acetylneuraminate [nucleus] → CMP-N-acetylneuraminate [cytosol]. CMP-Sia nuclear export, no gene assigned. MetaNetX MNXR96802.
- CO2 [nucleus] ⇌ CO2 [cytosol]. CO2 nuclear transport via diffusion, no gene assigned. MetaNetX MNXR96810.
- CoA [cytosol] ⇌ CoA [nucleus]. Coenzyme A transport  nuclear, no gene assigned. MetaNetX MNXR96815.
- DCTP [cytosol] ⇌ DCTP [nucleus]. DCTP diffusion in nucleus, no gene assigned. MetaNetX MNXR97205.
- DGTP [cytosol] ⇌ DGTP [nucleus]. DGTP diffusion in nucleus, no gene assigned. MetaNetX MNXR97328.
- DIDP; 2'-deoxyinosine-5'-diphosphate(3-) [cytosol] ⇌ DIDP; 2'-deoxyinosine-5'-diphosphate(3-) [nucleus]. DIDP nuclear transport, no gene assigned. MetaNetX MNXR97458.
- DTDP [cytosol] ⇌ DTDP [nucleus]. DTDP nuclear transport, no gene assigned. MetaNetX MNXR97803.
- DTTP [cytosol] ⇌ DTTP [nucleus]. DTTP diffusion in nucleus, no gene assigned. MetaNetX MNXR97810.
- DUDP [cytosol] ⇌ DUDP [nucleus]. DUDP nuclear transport, no gene assigned. MetaNetX MNXR97812.
- DUMP [cytosol] ⇌ DUMP [nucleus]. DUMP nuclear transport, no gene assigned. MetaNetX MNXR97813.
- Deoxyuridine [cytosol] ⇌ Deoxyuridine [nucleus]. Deoxyuridine  transport in nucleus, no gene assigned. MetaNetX MNXR97819.
- Formate [cytosol] ⇌ Formate [nucleus]. Formate transport, nuclear, no gene assigned. Rhea 29681, 29680; MetaNetX MNXR99620.
- GMP [cytosol] ⇌ GMP [nucleus]. GMP nuclear transport, no gene assigned. MetaNetX MNXR100386.
- GTP [cytosol] ⇌ GTP [nucleus]. GTP diffusion in nucleus, no gene assigned. MetaNetX MNXR100462.
- Hydrogen peroxide [cytosol] ⇌ Hydrogen peroxide [nucleus]. Hydrogen peroxide nuclear transport, no gene assigned. MetaNetX MNXR98640.
- H2O [nucleus] ⇌ H2O [cytosol]. H2O transport  nuclear, no gene assigned. Rhea 29668, 29669; MetaNetX MNXR98641.
- 4 hydroxy retinoic acid [cytosol] ⇌ 4 hydroxy retinoic acid [nucleus]. 4-hydroxyretinoic acid transport, Nuclear, no gene assigned. MetaNetX MNXR100704.
- ITP [cytosol] ⇌ ITP [nucleus]. ITP nuclear transport, no gene assigned. MetaNetX MNXR100893.
- IDP [cytosol] ⇌ IDP [nucleus]. IDP nuclear transport, no gene assigned. MetaNetX MNXR100809.
- L-Lysine [cytosol] ⇌ L-Lysine [nucleus]. L-lysine transport, nuclear, no gene assigned. MetaNetX MNXR101269.
- 1D myo Inositol 1 3 4 5 6 pentakisphosphate [cytosol] ⇌ 1D myo Inositol 1 3 4 5 6 pentakisphosphate [nucleus]. Inositol 1,3,4,5,6-pentakisphosphate nuclear transport (diffusion), no gene assigned. MetaNetX MNXR101557.
- 1D-myo-Inositol 1,3,4,6-tetrakisphosphate [cytosol] ⇌ 1D-myo-Inositol 1,3,4,6-tetrakisphosphate [nucleus]. 1D-myo-Inositol 1,3,4,6-tetrakisphosphate nuclear transport (diffusion), no gene assigned. MetaNetX MNXR101559.
- 1D-myo-Inositol 1,4-bisphosphate [cytosol] ⇌ 1D-myo-Inositol 1,4-bisphosphate [nucleus]. Inositol 1,4-bisphosphate nuclear transport (diffusion), no gene assigned. MetaNetX MNXR101569.
- 1D-myo-Inositol 1-phosphate [cytosol] ⇌ 1D-myo-Inositol 1-phosphate [nucleus]. Inositol 1-phosphate nuclear transport (diffusion), no gene assigned. MetaNetX MNXR101573.
- Myo-Inositol hexakisphosphate [cytosol] ⇌ Myo-Inositol hexakisphosphate [nucleus]. Inositol hexakisphosphate nuclear transport  diffusion, no gene assigned. MetaNetX MNXR101585.
- NAD+ [nucleus] ⇌ NAD+ [cytosol]. NAD transport  nuclear through pores, no gene assigned. MetaNetX MNXR101900.
- Ammonium [cytosol] ⇌ Ammonium [nucleus]. Ammonia nuclear transport, no gene assigned. Rhea 28749, 28748; MetaNetX MNXR101950.
- Nicotinate D-ribonucleotide [cytosol] ⇌ Nicotinate D-ribonucleotide [nucleus]. NICRNT transport, nuclear trhough pore, no gene assigned. MetaNetX MNXR101961.
- NMN [cytosol] ⇌ NMN [nucleus]. NMN transport, nuclear trhough pore, no gene assigned. Rhea 28485, 28483; MetaNetX MNXR101972.
- Protein N6,N6,N6-trimethyl-L-lysine [nucleus] → Protein N6,N6,N6-trimethyl-L-lysine [endoplasmic reticulum]. Protein trimethyl lysine transport (nucleus to ER), no gene assigned. MetaNetX MNXR102039.
- Superoxide anion [cytosol] ⇌ Superoxide anion [nucleus]. Superoxide anion transport via diffusion (nucleus), no gene assigned. MetaNetX MNXR102089.
- O2 [cytosol] ⇌ O2 [nucleus]. O2 transport (diffusion), nucleus, no gene assigned. MetaNetX MNXR102090.
- 4-oxo-retonoic acid [cytosol] ⇌ 4-oxo-retonoic acid [nucleus]. 4-oxo-retinoic acid transport, Nuclear, no gene assigned. MetaNetX MNXR102214.
- 13-cis-oxo-retinoic acid [cytosol] ⇌ 13-cis-oxo-retinoic acid [nucleus]. 13-cis-4-oxo-retinoic acid transport, Nuclear, no gene assigned. MetaNetX MNXR102215.
- Peptidyl-L-lysine [extracellular space] ⇌ Peptidyl-L-lysine [nucleus]. Peptide (lysine) nuclear transport via diffusion, no gene assigned. MetaNetX MNXR102489.
- Phosphate [nucleus] ⇌ Phosphate [cytosol]. Phosphate transport, nuclear, no gene assigned. Rhea 32824, 32826; MetaNetX MNXR102871.
- 5 Diphosphoinositol pentakisphosphate [cytosol] ⇌ 5 Diphosphoinositol pentakisphosphate [nucleus]. 5-diphosphatidylinositol pentakisphosphate nuclear transport (diffusion), no gene assigned. MetaNetX MNXR103117.
- Diphosphoinositol tetrakisphosphate [cytosol] ⇌ Diphosphoinositol tetrakisphosphate [nucleus]. Diphosphatidylinositol tetrakisphosphate nuclear transport (diffusion), no gene assigned. MetaNetX MNXR138716.
- Inorganic triphosphate [cytosol] ⇌ Inorganic triphosphate [nucleus]. Inorganic triphosphate transport through nuclear pore, no gene assigned. MetaNetX MNXR103133.
- Retinoate [cytosol] ⇌ Retinoate [nucleus]. Retinoate transport, nuclear, no gene assigned. MetaNetX MNXR103426.
- 13-cis-retinoate [cytosol] ⇌ 13-cis-retinoate [nucleus]. 13-cis-retinoic acid transport, nuclear, no gene assigned. MetaNetX MNXR103427.
- Phosphatidylinositol 4,5-bisphosphate (Homo sapiens) [cytosol] ⇌ Phosphatidylinositol 4,5-bisphosphate (Homo sapiens) [nucleus]. Phosphatidylinositol 4,5-bisphosphate nuclear transport (diffusion), no gene assigned. MetaNetX MNXR102332.
- 1-Phosphatidyl-1D-myo-inositol 4-phosphate (Homo sapiens) [cytosol] ⇌ 1-Phosphatidyl-1D-myo-inositol 4-phosphate (Homo sapiens) [nucleus]. Phosphatidylinositol 4-phosphate nuclear transport (diffusion), no gene assigned. MetaNetX MNXR102334.
- Phosphatidylinositol (homo sapiens) [cytosol] ⇌ Phosphatidylinositol (homo sapiens) [nucleus]. Phosphatidylinositol nuclear transport (diffusion), no gene assigned. MetaNetX MNXR102336.
- Phosphatidic acid (homo sapiens) [cytosol] ⇌ Phosphatidic acid (homo sapiens) [nucleus]. Phosphatidate transport, nuclear, no gene assigned. MetaNetX MNXR102388.
- UTP [cytosol] ⇌ UTP [nucleus]. UTP diffusion in nucleus, no gene assigned. MetaNetX MNXR105176.
- Uridine [cytosol] ⇌ Uridine [nucleus]. Uridine  transport in nucleus, no gene assigned. MetaNetX MNXR105165.